MNXR117623: ADP:D-glucosamine 6-phosphotransferase

Reaction: alpha-D-glucosamine 6-phosphate (MNXM1104065) + AMP (MNXM728294) = beta-D-glucosamine (MNXM1105684) + ADP (MNXM40333)
Mass and charge balanced.
Compounds:
- alpha-D-glucosamine 6-phosphate (MNXM1104065; chebi:75989), C6H13NO8P, charge -1, SMILES [NH3+][C@@H]1[C@@H](O)[C@H](O)[C@@H](COP(=O)([O-])[O-])O[C@@H]1O
- AMP (MNXM728294; chebi:456215), C10H12N5O7P, charge -2, SMILES NC1=NC=NC2=C1N=CN2[C@@H]1O[C@H](COP(=O)([O-])[O-])[C@@H](O)[C@H]1O
- beta-D-glucosamine (MNXM1105684; chebi:28393), C6H13NO5, charge 0, SMILES N[C@@H]1[C@@H](O)[C@H](O)[C@@H](CO)O[C@H]1O
- ADP (MNXM40333; chebi:456216), C10H12N5O10P2, charge -3, SMILES NC1=NC=NC2=C1N=CN2[C@@H]1O[C@H](COP(=O)([O-])OP(=O)([O-])[O-])[C@@H](O)[C@H]1O
EC numbers: 2.7.1.147 (ADP-specific glucose/glucosamine kinase)

The same reaction in each source database:
- KEGG R12594 (ADP:D-glucosamine 6-phosphotransferase): ADP + D-Glucosamine <=> AMP + D-Glucosamine 6-phosphate
- MetaCyc RXN-12545: D-glucosamine + ADP => D-glucosamine 6-phosphate + AMP + H+
- Rhea 62084: D-glucosamine + ADP = D-glucosamine 6-phosphate + AMP + H(+)
- ModelSEED rxn22988 (ADP-dependent N-acetyl-D-glucosamine kinase; RXN-12545.c): ADP + GLUM = AMP + 2 H+ + D-Glucosamine phosphate
